Reactions and enzymes of one metabolic pathway
- aspartate transaminase (EC 2.6.1.1) [Homo sapiens GOT1L1, GOT1, GOT2; Mus musculus Got1l1, Got1, Got2; Saccharomyces cerevisiae S288C AAT2, AAT1; Escherichia coli K-12 aspC; Arabidopsis thaliana ASP1, ASP2, ASP3, ASP4, ASP5, PAT; Bacillus subtilis subsp. subtilis str. 168 aspB, yhdR]; alanine transaminase (EC 2.6.1.2) [Homo sapiens GPT, GPT2; Mus musculus Gpt, Gpt2; Saccharomyces cerevisiae S288C ALT1; Escherichia coli K-12 alaA, alaC; Arabidopsis thaliana ALAAT1, ALAAT2, GGAT1, GGAT2]; diiodotyrosine transaminase (EC 2.6.1.24); tryptophan transaminase (EC 2.6.1.27) [Arabidopsis thaliana ISS1, TAA1, TAR1, TAR2]; 2-aminoadipate transaminase (EC 2.6.1.39) [Homo sapiens AADAT; Mus musculus Aadat; Saccharomyces cerevisiae S288C ARO8]; branched-chain-amino-acid transaminase (EC 2.6.1.42) [Homo sapiens BCAT1, BCAT2; Mus musculus Bcat1, Bcat2; Saccharomyces cerevisiae S288C BAT1, BAT2; Escherichia coli K-12 ilvE; Arabidopsis thaliana BCAT1, BCAT2, BCAT3, BCAT5, BCAT6; Bacillus subtilis subsp. subtilis str. 168 ilvE, ilvK]; dihydroxyphenylalanine transaminase (EC 2.6.1.49); tyrosine transaminase (EC 2.6.1.5) [Homo sapiens TAT; Mus musculus Tat; Arabidopsis thaliana ISS1, TAT]; aromatic-amino-acid transaminase (EC 2.6.1.57) [Saccharomyces cerevisiae S288C ARO8, ARO9; Escherichia coli K-12 tyrB]; kynurenine-oxoglutarate transaminase (EC 2.6.1.7) [Homo sapiens AADAT, GOT2, KYAT1, KYAT3; Mus musculus Aadat, Got2, Kyat1, Kyat3; Saccharomyces cerevisiae S288C ARO9, BNA3]; glutamate-prephenate aminotransferase (EC 2.6.1.79) [Arabidopsis thaliana PAT]; histidinol-phosphate transaminase (EC 2.6.1.9) [Saccharomyces cerevisiae S288C HIS5; Escherichia coli K-12 hisC; Arabidopsis thaliana HISN6A, HISN6B; Bacillus subtilis subsp. subtilis str. 168 hisC]: L-tyrosine + 2-oxoglutarate = 4-hydroxyphenylpyruvate + L-glutamate
   note: natural substrates
   ids: KEGG R00734; MetaCyc TYROSINE-AMINOTRANSFERASE-RXN; SABIO-RK 1097; BRENDA BR47696
- no enzyme assigned: 3-(4-hydroxyphenyl)pyruvate + ATP = atromentin + AMP + diphosphate
   note: natural substrates
   ids: MetaCyc RXN-15606
Gene names in square brackets are Swiss-Prot proteins with that EC number.

Pathway: atromentin biosynthesis (MetaCyc pathway; reactions matched in BKMS-react)